2,3,5,6-tetrafluoro-4-methylbenzyl (Z)-(1RS)-cis-3-(2-chloro-3,3,3-trifluoroprop-1-enyl)-2,2-dimethylcyclopropanecarboxylate
Homo sapiens, Comparative Toxicogenomics Database, MeSH C489827

2,3,5,6-tetrafluoro-4-methylbenzyl (Z)-(1RS)-cis-3-(2-chloro-3,3,3-trifluoroprop-1-enyl)-2,2-dimethylcyclopropanecarboxylate results in increased activity of protein:
- SCN5A (PMID 29306026)

Interactions in context:
- 2,3,5,6-tetrafluoro-4-methylbenzyl (Z)-(1RS)-cis-3-(2-chloro-3,3,3-trifluoroprop-1-enyl)-2,2-dimethylcyclopropanecarboxylate inhibits the reaction [pregna-4,17-diene-3,16-dione results in decreased activity of NR1H4 protein] (PMID 25257666)
- 2,3,5,6-tetrafluoro-4-methylbenzyl (Z)-(1RS)-cis-3-(2-chloro-3,3,3-trifluoroprop-1-enyl)-2,2-dimethylcyclopropanecarboxylate binds to and results in increased activity of NR1I2 protein (PMID 21115097)
- 2,3,5,6-tetrafluoro-4-methylbenzyl (Z)-(1RS)-cis-3-(2-chloro-3,3,3-trifluoroprop-1-enyl)-2,2-dimethylcyclopropanecarboxylate inhibits the reaction [[SCN3A protein co-treated with SCN2B protein co-treated with SCN1B protein] results in increased transport of Sodium] (PMID 19026681)
- Limonene inhibits the reaction [2,3,5,6-tetrafluoro-4-methylbenzyl (Z)-(1RS)-cis-3-(2-chloro-3,3,3-trifluoroprop-1-enyl)-2,2-dimethylcyclopropanecarboxylate results in increased activity of SCN5A protein] (PMID 29306026)
- Ranolazine inhibits the reaction [2,3,5,6-tetrafluoro-4-methylbenzyl (Z)-(1RS)-cis-3-(2-chloro-3,3,3-trifluoroprop-1-enyl)-2,2-dimethylcyclopropanecarboxylate results in increased activity of SCN5A protein] (PMID 29306026)

Effects on cell and tissue processes:
- [2,3,5,6-tetrafluoro-4-methylbenzyl (Z)-(1RS)-cis-3-(2-chloro-3,3,3-trifluoroprop-1-enyl)-2,2-dimethylcyclopropanecarboxylate results in increased activity of SCN5A protein] which results in increased positive regulation of voltage-gated sodium channel activity, in HEK293 Cells (PMID 29306026)
- Limonene inhibits the reaction [[2,3,5,6-tetrafluoro-4-methylbenzyl (Z)-(1RS)-cis-3-(2-chloro-3,3,3-trifluoroprop-1-enyl)-2,2-dimethylcyclopropanecarboxylate results in increased activity of SCN5A protein] which results in increased positive regulation of voltage-gated sodium channel activity], in HEK293 Cells (PMID 29306026)
- Ranolazine inhibits the reaction [[2,3,5,6-tetrafluoro-4-methylbenzyl (Z)-(1RS)-cis-3-(2-chloro-3,3,3-trifluoroprop-1-enyl)-2,2-dimethylcyclopropanecarboxylate results in increased activity of SCN5A protein] which results in increased positive regulation of voltage-gated sodium channel activity], in HEK293 Cells (PMID 29306026)
